4 reactions in ModelSEED biochemistry, ordered through shared intermediates.

1. L-histidine:2-oxoglutarate aminotransferase (rxn00862): 2-Oxoglutarate + L-Histidine <=> L-Glutamate + Imidazole pyruvate. EC 2.6.1.38; dG'0 -0.5 +/- 0.4 kcal/mol (eQuilibrator)
2. R04876 (rxn03330): NADH + 2 H+ + Imidazole pyruvate <=> NAD + Imidazole lactate. EC 1.1.1.111
3. imidazol-5-yl lactate dehydrogenase (rxn19925): Imidazole lactate + NAD-P-OR-NOP <=> 2 H+ + Imidazole pyruvate + NADH-P-OR-NOP. EC 1.1.1.111
4. imidazol-5-yl lactate dehydrogenase (rxn36748): NADP + Imidazole lactate <=> NADPH + 2 H+ + Imidazole pyruvate. EC 1.1.1.111

The MetaCyc pathway above is L-histidine degradation IV.
Classes: L-histidine Biosynthesis; L-histidine Degradation; Proteinogenic Amino Acid Biosynthesis; Amino Acid Biosynthesis; Proteinogenic Amino Acid Degradation; Amino Acid Degradation; Degradation/Utilization/Assimilation